MNXR205699: reaction in the MetaNetX namespace

Reaction: Hemoglobin (MNXM1563778) [side 1] = Hemoglobin (MNXM1563778) [side 2]
Mass and charge balanced. Transport between compartments.
Compounds:
- Hemoglobin (MNXM1563778; vmhM:M02050), H4*, charge 0, SMILES [H][*]([H])([H])[H]

The same reaction in each source database:
- VMH HMR_7901: Hemoglobin [cytosol] => Hemoglobin [extracellular]
